Using SEC-MX to provide molecular insights
SEC-MX: an approach to systematically study the interplay between protein assembly states and phosphorylation. Ella Doron-Mandel, et al. Nat Commun. 2025;16(NA). PMC11782603, F8

Representation of selected proteins from the pathways mentioned in Fig. 7, based on published literature50,57–61. SEC-MX patterns are summarized on each protein: gHEK, gHCT, and gNS labels indicate assembly state abundance is higher in HEK293, HCT116, or not significantly changed, respectively. phHEK, phHCT, and phNS labels similarly indicate assembly state phosphorylation. gNA / phNA indicates a protein / phosphopeptide was measured but no peak was detected for the specific assembly state. Numbers in brackets indicate the phosphorylation site identified (S – Serine, T- Threonine, Y – Tyrosine), site NA indicates a phosphopeptide was measured but no site was identified with localization probability > 0.9 and therefore the specific site is not reported. Created in BioRender. Jovanovic, M. (2024). [https://BioRender.com/ s07v514]77

Text mining of the figure suggests these Homo sapiens genes: CDK9, CDK1, GNS, PDK1, AKT1, AKT1S1, TSC2, TSC1, ATR, TP53, CHEK2, RPS6KA1, SESN2, RHEB, RRAGA, RRAGC, DEPDC5, NPRL2, NPRL3, MLST8, DEPTOR, RPS6KB1, EIF4EBP1, MAP2K4, GSEC
